Phosphatidylethanolamine biosynthesis in Pseudomonas fluorescens (strain Pf0-1)

Class: Phospholipid metabolism

Sub-pathway: phosphatidylethanolamine from CDP-diacylglycerol
Step 2 of 2: Phosphatidylserine decarboxylase proenzyme, gene psd (Pfl01_0509), UniProt Q3KJ03, EC 4.1.1.65
  a 1,2-diacyl-sn-glycero-3-phospho-L-serine + H(+) = a 1,2-diacyl-sn-glycero-3-phosphoethanolamine + CO2 [RHEA:20828]
  Cofactors: pyruvate
  Location: Cell membrane; Peripheral membrane protein
  Evidence for the pathway: by sequence model
